AT4G08670, bifunctional inhibitor/lipid-transfer protein/seed storage 2S albumin-like protein (Arabidopsis thaliana)
============================================================

Lipid-related gene in the LIPID MAPS Proteome Database (LMP009937). Gene ID 826433. UniProt Q2PE70.

Synonyms: T3F12.2; T3F12_2
GO function: lipid binding (IEA)
GO process: lipid transport (IEA)
GO component: anchored component of membrane (TAS)
Domains: Bifunctional inhibitor/plant lipid transfer protein/seed storage helical domain; Plant lipid transfer protein/Par allergen